Organism: Arabidopsis thaliana

Ligands in cell-cell communication lists:
- LURE1.1 (Protein LURE 1.1): listed by PlantPhoneDB; from STRING
- LURE1.2 (Protein LURE 1.2): listed by PlantPhoneDB; from STRING; from IntAct; from literature
- LURE1.3 (Protein LURE 1.3): listed by PlantPhoneDB; from STRING
- LURE1.4 (Protein LURE 1.4): listed by PlantPhoneDB; from STRING
- PAP16 (Probable inactive purple acid phosphatase 16): listed by PlantPhoneDB; from STRING

Receptor: AT4G08850